Relations of Homo sapiens LPXN in Comparative Toxicogenomics Database, through Pathway Commons
This database curates links between chemicals and genes. Its gene-to-gene pairs are inferred by rule, often only because both genes are linked to the same chemical, so the cited papers may not show a direct effect.

LPXN has its expression controlled by INS [PMID 28628672]; TGFB1 [PMID 30165855].
LPXN has its state changed by AQP7 [PMID 11972053, 32406909]; AQP9 [PMID 11972053, 19341753, 32406909]; AS3MT [PMID 28537708, 32406909]; CTSL [PMID 23968587, 32406909]; GSTO1 [PMID 16930657, 32406909]; PNP [PMID 12928150, 19248796, 32406909]; SLCO1B1 [PMID 16479312, 32406909].
LPXN is affected by (-)-demecolcine [PMID 23649840]; 17beta-estradiol [PMID 30165855, 31614463]; 17beta-hydroxy-5alpha-androstan-3-one [PMID 29581250]; 2,2',4,4'-Tetrabromodiphenyl ether [PMID 19095052]; 2,3,7,8-tetrachlorodibenzodioxine [PMID 11007951, 20106945, 21632981, 26290441, 33387578, 34747641]; 2-palmitoylglycerol [PMID 37199045]; 3-isobutyl-1-methyl-7H-xanthine [PMID 28628672]; 5-aza-2'-deoxycytidine [PMID 19194470]; Copper [PMID 20971185]; Dasatinib [PMID 20579391]; FR900359 [PMID 37730182]; N(alpha)-methyl-L-tryptophan [PMID 31054353]; acrylamide [PMID 32763439]; aflatoxin B1 [PMID 19770486, 22100608, 27153756]; all-trans-retinoic acid [PMID 33167477]; aristolochic acid A [PMID 33212167]; arsenite(3-) [PMID 23974009, 32406909]; atrazine [PMID 22378314, 31315571]; benzene [PMID 19162166]; benzo[a]pyrene [PMID 20106945, 21632981, 22228805, 27901495, 30453624]; bisphenol A [PMID 25181051, 29275510]; bisphenol F [PMID 28628672]; chloropicrin [PMID 26352163, 28476498]; copper(II) sulfate [PMID 19549813]; cycloheximide [PMID 11007951].
LPXN is affected by cyclosporin A [PMID 25562108, 27989131]; dexamethasone [PMID 28628672]; disodium selenite [PMID 24383545]; diuron [PMID 35967413]; ethyl methanesulfonate [PMID 23649840]; formaldehyde [PMID 23649840]; indometacin [PMID 28628672]; iron dichloride [PMID 35984750]; lead(0) [PMID 19921347]; methyl methanesulfonate [PMID 23649840]; methylarsonous acid [PMID 24625837]; methylisothiazolinone [PMID 31629900]; methylmercury chloride [PMID 28001369]; nickel atom [PMID 23195993, 24768652, 25583101]; ozone [PMID 35430440]; paracetamol [PMID 21420995]; potassium chromate [PMID 22714537]; protein kinase inhibitor [PMID 28003376]; quercetin [PMID 21632981]; resorcinol [PMID 22623647]; sodium arsenite [PMID 22714537]; temozolomide [PMID 31758290]; tunicamycin [PMID 22378314]; valproic acid [PMID 29154799]; vorinostat [PMID 27188386].
LPXN is in a complex with G3BP1.